MNXR165529: 13-hydroxylupanine O-tigloyltransferase

Reaction: (2E)-2-methylbut-2-enoyl-CoA + 13-hydroxylupanine = CoA + 13-(2-methylcrotonoyloxy)lupanine
Mass and charge balanced.
EC numbers: 2.3.1.93 (13-hydroxylupanine O-tigloyltransferase)

The same reaction in each source database:
- Rhea 12360: 13-hydroxylupanine + (2E)-2-methylbut-2-enoyl-CoA = 13-(2-methylcrotonoyloxy)lupanine + CoA
